Reaction: Oxalyl-CoA <-> CO2 + Formyl-CoA (SABIO-RK)

Oxalobacter formigenes: oxalyl-CoA decarboxylase (EC 4.1.1.8), oxc (P40149). Source: Crystallographic snapshots of oxalyl-CoA decarboxylase give insights into catalysis by nonoxidative ThDP-dependent decarboxylases (PMID 17637344).
  Oxalyl-CoA => Formyl-CoA + CO2; cofactor Thiamine diphosphate; recombinant; pH 6.5, 30 °C; concentration(unknown compound) 0.0007 mg/ml, concentration(Oxalyl-CoA) 1e-05 to 0.0005 M, kcat/Km(Oxalyl-CoA) 3.8e+06 M^-1 s^-1, Km(Oxalyl-CoA) 2.3e-05 ± 3.5e-06 M, kcat 88 ± 4 s^-1
  Oxalyl-CoA => Formyl-CoA + CO2; cofactor Thiamine diphosphate
  Oxalyl-CoA => CO2 + Formyl-CoA; cofactor Thiamine diphosphate